Organism: Mus musculus
Assembly: Homotrimer

Components:
- Tnxb (UniProt O54796), 3 copies

Evidence: biological system reconstruction evidence based on inference from background scientific knowledge used in manual assertion (ECO:0005547)
References: PMID 11122379, PMID 25793578, PMID 25793574

Complex: Tenascin-X complex
Complex Portal accession: CPX-1034
Also called: Tenascin X complex; TNX complex; TN-X complex; Flexilin complex

A matricellular glycoprotein complex of the extracellular matrix (ECM) constitutively expressed in collagen-rich connective tissues and peripheral nerves. Present in particularly highly levels in developing heart, skeletal muscles, tendons, ligaments and limbs. Plays an important role in ECM architecture, tissue integrity and in the biomechanical properties of connective tissues. Binds to and bridges collagen fibrils and regulates collagen deposition. Binds heparin but, unlike other members of the Tenascin family, does not bind fibronectin. May also interact with heparin-sulfate proteoglycan receptors. May also interact with heparin-sulfate proteoglycan receptors. Involved in the regulation of many cellular processes such as cell adhesion, cell migration, cell fate determination or cell differentiation, epithelial cell plasticity (e.g. epithelial to mesenchymal transition or vice versa), cell proliferation and the vascular endothelial growth factor (VEGF) signaling pathway. Regulates transforming growth factor beta activation via cell adhesion by binding of the FBG-like domain (Fibrinogen-like globular domain, IPR002181) of Tenascin-X to alpha11beta1 integrin (CPX-3125). May act as a tumour suppressor. An alternative promoter and transcription start site is activated by hypoxia in the adrenal gland resulting in a transcript encoding a truncated short TNXB protein with cytoplasmic localization.

Properties: Subunits are disulphide-linked to each other within their N-terminal domains. However, Tenascin-X lacks the amino-terminal cysteine found in Tenascin-C (CPX-471) and Tenascin-W (CPX-1013) that allow two trimers to assemble into a hexameric structure. The number of FNIII repeats encoded by TNXB genes varies among mammalian species and between murine splice variants.

Gene Ontology: positive regulation of epithelial to mesenchymal transition (GO:0010718); positive regulation of transforming growth factor beta receptor signaling pathway (GO:0030511); positive regulation of vascular endothelial growth factor signaling pathway (GO:1900748); positive regulation of cell proliferation (GO:0008284); collagen binding involved in cell-matrix adhesion (GO:0098639); regulation of cell adhesion (GO:0030155); regulation of cell migration (GO:0030334); tenascin complex (GO:0090733); heparin binding (GO:0008201); integrin binding involved in cell-matrix adhesion (GO:0098640); positive regulation of collagen fibril organization (GO:1904028); regulation of cell differentiation (GO:0045595); positive regulation of cell fate determination (GO:1905935); extracellular matrix structural constituent (GO:0005201); extracellular matrix (GO:0031012)